Identification of Potential Pathway Mediation Targets in Toll-like Receptor Signaling
Identification of Potential Pathway Mediation Targets in Toll-like Receptor Signaling. Fan Li, et al. PLoS Comput Biol. 2009 Feb;5(2):e1000292. PMC2634968, F5

The three critical network reactions are highlighted in red. Although there were over forty reactions in the ROS production pathway, most were associated with the TLR-induced activation of various phox proteins by the protein kinases PDK1 and PKCz. However, because PDK1 and PKCz work in parallel, none of these reactions could control the flux through the entire pathway, and therefore were not critical network reactions. On the other hand, the three critical network reactions Vav1-Rac1/GDP binding, Rac1 phosphorylation, and gp91-p22 binding, produced the two other components that comprised the final phox protein complex, and were therefore critical to the overall output ROS production. Note also that these critical network reactions were localized to the ROS production pathway and did not interfere with other cellular processes. Thus, they represent ideal targets for mediation of TLR-induced ROS production.

Possible Homo sapiens genes, matched automatically to the figure's text: TLR3, RAC1, VAV1
